Plant Dehydrins: Expression, Regulatory Networks, and Protective Roles in Plants Challenged by Abiotic Stress
Plant Dehydrins: Expression, Regulatory Networks, and Protective Roles in Plants Challenged by Abiotic Stress. Zhenping Sun, et al. Int J Mol Sci. 2021 Dec;22(23):12619. PMC8657568, F1

Dehydrin gene expression regulatory network model. Abiotic stressors such as drought, high salinity, and cold trigger dehydrin expression in plants depending on various signaling pathways. Drought and high salinity activate the ABA and calcium signaling pathways. After ABA binds its corresponding receptor, it acts on bZIP TFs and mediates dehydrin expression. Calcium ions are decoded by proteins such as CaMs, CDPKs, CBLs, and CMLs and regulate dehydrin expression via CBF TFs. They also act as bridges connecting drought/salinity and cold stress responses. ICE1 protein occurs in the early cold stress pathway. The CBFs in this pathway regulate the expression of multiple downstream CORs. The MAPK cascade also occurs throughout the entire regulatory network and regulates dehydrin expression upstream. Arrows and bars indicate positive and negative regulation, respectively.

Possible Homo sapiens genes, matched automatically to the figure's text: ABI1, MAPK6, ICE1
